EC 4.1.3.1: isocitrate lyase (BRENDA) (part 3 of 6)
Reaction: isocitrate = succinate + glyoxylate

Sato, Y.; Watanabe, S.; Yamaoka, N.; Takada, Y. Gene cloning of cold-adapted isocitrate lyase from a psychrophilic bacterium, Colwellia psychrerythraea, and analysis of amino acid residues involved in cold adaptation of this enzyme (2008), Extremophiles, 12, 107-117.
Organisms: Colwellia psychrerythraea, Colwellia psychrerythraea NRC 1004
Protein: icl (A8C5K8) [Colwellia psychrerythraea, Colwellia psychrerythraea NRC 1004]
Substrates and products: isocitrate -> succinate + glyoxylate [Colwellia psychrerythraea, Colwellia psychrerythraea NRC 1004]
kcat: 13.3 s-1 for isocitrate (mutant enzyme A341N, at 25°C) [Colwellia psychrerythraea]; 26.6 s-1 for isocitrate (mutant enzyme Q47K, at 25°C) [Colwellia psychrerythraea]; 28.5 s-1 for isocitrate (wild type enzyme, at 25°C) [Colwellia psychrerythraea]
Variants: A214S (increased thermostability and low specific activity at low temperature) [Colwellia psychrerythraea]; A231E (more thermolabile than the wild type enzyme) [Colwellia psychrerythraea]; A341N (decreased activity compared to the wild type enzyme) [Colwellia psychrerythraea]; F333L (very low activity) [Colwellia psychrerythraea]; Q47K (activity similar to the wild type enzyme) [Colwellia psychrerythraea]
Subunits: homotetramer (4 * 58131, calculated from amino acid sequence) [Colwellia psychrerythraea]; homotetramer (4 * 60000, gel filtration) [Colwellia psychrerythraea]
Molecular weight: 58131 Da (4 * 58131, calculated from amino acid sequence) [Colwellia psychrerythraea]; 60000 Da (4 * 60000, gel filtration) [Colwellia psychrerythraea]; 240000 Da (gel filtration) [Colwellia psychrerythraea]
Temperature optimum: 25 °C [Colwellia psychrerythraea]
Thermal stability: 30 °C (the enzyme is rapidly inactivated at 30°C) [Colwellia psychrerythraea]
Cloning: expressed in Escherichia coli Top10 cells [Colwellia psychrerythraea]
Names used: ICL [Colwellia psychrerythraea]

Uhrigshardt, H.; Walden, M.; John, H.; Petersen, A.; Anemüller, S. Evidence for an operative glyoxylate cycle in the thermoacidophilic crenarchaeon Sulfolobus acidocaldarius (2002), FEBS Lett., 513, 223-229.
Organisms: Sulfolobus acidocaldarius
Protein: strain DSM 639
Substrates and products: isocitrate -> succinate + glyoxylate
Metals and ions: Mg2+ (dependent on Mg2+)
Inhibitors (-): 3-nitropropionate; Itaconate
Ki: 0.015 mM for 3-nitropropionate; 0.07 mM for Itaconate
KM: 0.72 mM for isocitrate
Specific activity: 7.9 µmol/min/mg (after 30fold purification)
Subunits: homotetramer (4 * 46000, SDS-PAGE); homotetramer (4 * 53750, gel filtration)
Molecular weight: 46000 Da (4 * 46000, SDS-PAGE); 53750 Da (4 * 53750, gel filtration); 215000 Da (gel filtration)
pH optimum: 6
Temperature optimum: 80 °C
Purification: copurified with aconitase

Diaz-Perez, A.L.; Roman-Doval, C.; Diaz-Perez, C.; Cervantes, C.; Sosa-Aguirre, C.R.; Lopez-Meza, J.E.; Campos-Garcia, J. Identification of the aceA gene encoding isocitrate lyase required for the growth of Pseudomonas aeruginosa on acetate, acyclic terpenes and leucine (2007), FEMS Microbiol. Lett., 269, 309-316.
Organisms: Pseudomonas aeruginosa
Protein: PA2634 (Q9I0K4)
Substrates and products: isocitrate -> succinate + glyoxylate
Variants: transposition mutant PAO1SM::Himar1GmR is unable to grow on citronellol, n-octanol, leucine and acetate, and shows totally abolished ICL activity
Molecular weight: 60000 Da (SDS-PAGE)
Cloning: expressed in Escherichia coli
Purification: Macro-Prep High Q Support column chromatography
Names used: ICL

Ebel, F.; Schwienbacher, M.; Beyer, J.; Heesemann, J.; Brakhage, A.A.; Brock, M. Analysis of the regulation, expression, and localisation of the isocitrate lyase from Aspergillus fumigatus, a potential target for antifungal drug development (2006), Fungal Genet. Biol., 43, 476-489.
Organisms: Aspergillus fumigatus, Aspergillus fumigatus ATCC 46645
Protein: strain ATCC46645 [Aspergillus fumigatus, Aspergillus fumigatus ATCC 46645]
Substrates and products: isocitrate -> succinate + glyoxylate [Aspergillus fumigatus, Aspergillus fumigatus ATCC 46645]
Inhibitors (-): 3-nitropropionate (0.133 mM, complete inhibition) [Aspergillus fumigatus]; succinate (33% inhibition at 10 mM) [Aspergillus fumigatus]
IC50: 5 mM for succinate (in 50 mM MOPS buffer, pH 7.5, with 1 mM MgCl2, 10 mM 2-mercaptoethanol, and 2.7 mM O-nitrophenyl-beta-D-galactopyranoside) [Aspergillus fumigatus]
KM: 0.51 mM for isocitrate (50 mM MOPS buffer, pH 7.5, with 1 mM MgCl2, 10 mM 2-mercaptoethanol, and 2.7 mM O-nitrophenyl-beta-D-galactopyranoside) [Aspergillus fumigatus]
kcat: 8.43 s-1 for isocitrate (in 50 mM MOPS buffer, pH 7.5, with 1 mM MgCl2, 10 mM 2-mercaptoethanol, and 2.7 mM O-nitrophenyl-beta-D-galactopyranoside) [Aspergillus fumigatus]
Specific activity: 0.22 µmol/min/mg (crude cell extract) [Aspergillus fumigatus]; 8.4 µmol/min/mg (after 38.2fold purification) [Aspergillus fumigatus]
Source tissue: mycelium [Aspergillus fumigatus]
Molecular weight: 60230 Da (calculated from amino acid sequence) [Aspergillus fumigatus]; 61000 Da (SDS-PAGE) [Aspergillus fumigatus]
Purification: ammonium sulfate precipitation, phenyl-Sepharose column chromatography, and Resource Q column chromatography [Aspergillus fumigatus]
Names used: ICL [Aspergillus fumigatus]

Schoebel, F.; Ibrahim-Granet, O.; Ave, P.; Latge, J.P.; Brakhage, A.A.; Brock, M. Aspergillus fumigatus does not require fatty acid metabolism via isocitrate lyase for development of invasive aspergillosis (2007), Infect. Immun., 75, 1237-1244.
Organisms: Aspergillus fumigatus
Substrates and products: isocitrate -> succinate + glyoxylate
Inhibitors (-): 3-nitropropionate
Names used: ICL

Lee, H.S.; Lee, T.H.; Lee, J.H.; Chae, C.S.; Chung, S.C.; Shin, D.S.; Shin, J.; Oh, K.B. Inhibition of the pathogenicity of Magnaporthe grisea by bromophenols, isocitrate lyase inhibitors, from the red alga Odonthalia corymbifera (2007), J. Agric. Food Chem., 55, 6923-6928.
Organisms: Pyricularia grisea, Pyricularia grisea Guy 11
Substrates and products: isocitrate -> succinate + glyoxylate [Pyricularia grisea, Pyricularia grisea Guy 11]
Inhibitors (-): 2,2',3,3'-tetrabromo-4,4',5,5'-tetrahydroxydiphenylmethane [Pyricularia grisea]; 2,2',3-tribromo-3',4,4',5-tetrahydroxy-6'-hydroxymethyldiphenylmethane [Pyricularia grisea]; 2,3-dibromo-4,5-dihydroxybenzyl alcohol [Pyricularia grisea]; 2,3-dibromo-4,5-dihydroxybenzyl methyl ether [Pyricularia grisea]; 3,5-dibromo-4-hydroxyphenylethylamine [Pyricularia grisea]; 3-bromo-4-(2,3-dibromo-4,5-dihydroxybenzyl)-5-methoxymethylpyrocatechol [Pyricularia grisea]; 3-nitropropionate [Pyricularia grisea]; not inhibited by bromopyruvate [Pyricularia grisea]
IC50: 0.002 mM for 2,2',3,3'-tetrabromo-4,4',5,5'-tetrahydroxydiphenylmethane (in 20 mM sodium phosphate buffer (pH 7.0), with 3.75 mM MgCl2 and 4.1 mM phenylhydrazine, at 37°C) [Pyricularia grisea]; 0.0021 mM for 3-bromo-4-(2,3-dibromo-4,5-dihydroxybenzyl)-5-methoxymethylpyrocatechol (in 20 mM sodium phosphate buffer (pH 7.0), with 3.75 mM MgCl2 and 4.1 mM phenylhydrazine, at 37°C) [Pyricularia grisea]; 0.0028 mM for 2,2',3-tribromo-3',4,4',5-tetrahydroxy-6'-hydroxymethyldiphenylmethane (in 20 mM sodium phosphate buffer (pH 7.0), with 3.75 mM MgCl2 and 4.1 mM phenylhydrazine, at 37°C) [Pyricularia grisea]; 0.0924 mM for 3-nitropropionate (in 20 mM sodium phosphate buffer (pH 7.0), with 3.75 mM MgCl2 and 4.1 mM phenylhydrazine, at 37°C) [Pyricularia grisea]; 0.0926 mM for 2,3-dibromo-4,5-dihydroxybenzyl alcohol (in 20 mM sodium phosphate buffer (pH 7.0), with 3.75 mM MgCl2 and 4.1 mM phenylhydrazine, at 37°C) [Pyricularia grisea]; 0.116 mM for 3,5-dibromo-4-hydroxyphenylethylamine (in 20 mM sodium phosphate buffer (pH 7.0), with 3.75 mM MgCl2 and 4.1 mM phenylhydrazine, at 37°C) [Pyricularia grisea]; 0.1256 mM for 2,3-dibromo-4,5-dihydroxybenzyl methyl ether (in 20 mM sodium phosphate buffer (pH 7.0), with 3.75 mM MgCl2 and 4.1 mM phenylhydrazine, at 37°C) [Pyricularia grisea]
Cloning: expressed in Escherichia coli strain BLR (DE3) [Pyricularia grisea]
Purification: Ni-NTA column chromatography [Pyricularia grisea]
Names used: ICL (key enzyme in the glyoxylate cycle) [Pyricularia grisea]

Ogawa, T.; Murakami, K.; Mori, H.; Ishii, N.; Tomita, M.; Yoshin, M. Role of phosphoenolpyruvate in the NADP-isocitrate dehydrogenase and isocitrate lyase reaction in Escherichia coli (2007), J. Bacteriol., 189, 1176-1178.
Organisms: Escherichia coli, Escherichia coli K-12 W3110
Substrates and products: isocitrate -> succinate + glyoxylate [Escherichia coli, Escherichia coli K-12 W3110]
Inhibitors (-): phosphoenolpyruvate (uncompetitive inhibitor) [Escherichia coli]
Ki: 0.893 mM for phosphoenolpyruvate (in 100 mM potassium phosphate buffer (pH 7.1), 10 mM MgCl2, 12 mM cysteine) [Escherichia coli]
Names used: ICL [Escherichia coli]

Ramirez-Trujillo, J.A.; Encarnacion, S.; Salazar, E.; de los Santos, A.G.; Dunn, M.F.; Emerich, D.W.; Calva, E.; Hernandez-Lucas, I. Functional characterization of the Sinorhizobium meliloti acetate metabolism genes aceA, SMc00767, and glcB (2007), J. Bacteriol., 189, 5875-5884.
Organisms: Sinorhizobium meliloti, Sinorhizobium meliloti Rm5000
Substrates and products: isocitrate -> succinate + glyoxylate [Sinorhizobium meliloti, Sinorhizobium meliloti Rm5000]
Specific activity: 0.138 µmol/min/mg (in 50 mM MOPS buffer (pH 7.3), 5 mM MgCl2, 1 mM EDTA, 4 mM phenylhydrazine HCl) [Sinorhizobium meliloti]
Names used: ICL [Sinorhizobium meliloti]

Gould, T.A.; van de Langemheen, H.; Munoz-Elias, E.J.; McKinney, J.D.; Sacchettini, J.C. Dual role of isocitrate lyase 1 in the glyoxylate and methylcitrate cycles in Mycobacterium tuberculosis (2006), Mol. Microbiol., 61, 940-947.
Organisms: Mycobacterium tuberculosis, Mycobacterium tuberculosis H37Rv
Protein: icl (P9WKK7) [Mycobacterium tuberculosis, Mycobacterium tuberculosis H37Rv]
Substrates and products: (2R,3S:2S,3R)-2-methyl-isocitrate -> succinate + pyruvate [Mycobacterium tuberculosis, Mycobacterium tuberculosis H37Rv]; isocitrate -> succinate + glyoxylate [Mycobacterium tuberculosis, Mycobacterium tuberculosis H37Rv]
Metals and ions: Mg2+ (required) [Mycobacterium tuberculosis]
KM: 0.188 mM for isocitrate (ICL1, in 50 mM MOPS pH 6.8, 5 mM MgCl2) [Mycobacterium tuberculosis]; 0.718 mM for (2R,3S:2S,3R)-2-methyl-isocitrate (ICL1, in 50 mM MOPS pH 6.8, 5 mM MgCl2) [Mycobacterium tuberculosis]; 1.14 mM for isocitrate (ICL2, in Tricine-HCl pH 7.5, 5 mM MgCl2) [Mycobacterium tuberculosis]
kcat: 1.25 s-1 for (2R,3S:2S,3R)-2-methyl-isocitrate (ICL1, in 50 mM MOPS pH 6.8, 5 mM MgCl2) [Mycobacterium tuberculosis]; 1.38 s-1 for isocitrate (ICL2, in Tricine-HCl pH 7.5, 5 mM MgCl2) [Mycobacterium tuberculosis]; 5.24 s-1 for isocitrate (ICL1, in 50 mM MOPS pH 6.8, 5 mM MgCl2) [Mycobacterium tuberculosis]
Variants: C191A (unable to form the closed conformation crystal form) [Mycobacterium tuberculosis]; C195A (reduced activity) [Mycobacterium tuberculosis]; C195S (reduced activity) [Mycobacterium tuberculosis]
Subunits: homotetramer (x-ray crystallography) [Mycobacterium tuberculosis]
Crystal structure: vapour diffusion with 0.1 M Tris-HCl, 0.2 M sodium acetate, 20-30% (w/v) PEG 4000, pH 8.0 [Mycobacterium tuberculosis]
Cloning: expressed in Escherichia coli BL21(DE3) cells [Mycobacterium tuberculosis]
Purification: HiTrap Q FF ion exchange column chromatography, Superdex S-200 gel filtration, and HiTrap Q HP ion exchange column chromatography [Mycobacterium tuberculosis]
Names used: ICL1 (isoenzyme, has both isocitrate lyase and 2-methylisocitrate lyase activity) [Mycobacterium tuberculosis]; ICL2 (isoenzyme, has no 2-methylisocitrate lyase activity) [Mycobacterium tuberculosis]

Selmar, D.; Bytof, G.; Knopp, S.; Breitenstein, B. Germination of coffee seeds and its significance for coffee quality (2006), Plant Biol., 8, 260-264.
Organisms: Coffea arabica
Source tissue: seed
Names used: ICL

Savvi, S.; Warner, D.F.; Kana, B.D.; McKinney, J.D.; Mizrahi, V.; Dawes, S.S. Functional characterization of a vitamin B12-dependent methylmalonyl pathway in Mycobacterium tuberculosis: implications for propionate metabolism during growth on fatty acids (2008), J. Bacteriol., 190, 3886-3895.
Organisms: Mycobacterium tuberculosis
Protein: H37Rv, ATCC 25618, without functional ICL2 gene (aceA) because gene is split into two ORFs (aceAa and aceAb)
Inhibitors (-): 3-nitropropionate (0.1 mM, inhibition of bacterial growth on and metabolisation of proprionate as sole carbon in absence of Vitamin B12)
Names used: citrate lyase; ICL (ICL1 with isocitrate and 2-methylisocitrate lyase activity)

Lee, H.S.; Yoon, K.M.; Han, Y.R.; Lee, K.J.; Chung, S.C.; Kim, T.I.; Lee, S.H.; Shin, J.; Oh, K.B. 5-Hydroxyindole-type alkaloids, as Candida albicans isocitrate lyase inhibitors, from the tropical sponge Hyrtios sp (2009), Bioorg. Med. Chem. Lett., 19, 1051-1053.
Organisms: Candida albicans
Protein: ATCC 10231
Inhibitors (-): 1-carboxy-6-hydroxy-3,4-dihydro-beta-carboline (weak inhibition, isolated from marine sponge Hyrtios sp. (Thorectidae family)); 5-hydroxy-1H-indole-3-carboxylic acid methyl ester (weak inhibition, isolated from marine sponge Hyrtios sp. (Thorectidae family)); 5-hydroxyindole-3-carbaldehyde (moderate inhibition, isolated from marine sponge Hyrtios sp. (Thorectidae family)); hyrtiosin A (moderate inhibition, isolated from marine sponge Hyrtios sp. (Thorectidae family)); hyrtiosin B (strong inhibition, isolated from marine sponge Hyrtios sp. (Thorectidae family)); 6-hydroxy-3,4-dihydro-1-oxo-beta-carboline, isolated from marine sponge Hyrtios sp. (Thorectidae family), defined inactive as inhibitor since IC50 is higher than 0.989 mM at a concentration of 2 mg/ml; serotonin (moderate inhibition, isolated from marine sponge Hyrtios sp. (Thorectidae family))
IC50: 0.089 mM for hyrtiosin B (0.285 mg/ml); 0.247 mM for 5-hydroxyindole-3-carbaldehyde (0.0398 mg/ml); 0.301 mM for serotonin (0.053 mg/ml); 0.318 mM for hyrtiosin A (0.061 mg/ml); 0.379 mM for 1-carboxy-6-hydroxy-3,4-dihydro-beta-carboline (0.874 mg/ml); 0.799 mM for 5-hydroxy-1H-indole-3-carboxylic acid methyl ester (0.153 mg/ml)
Cloning: from genomic DNA
Application: drug development (isocitrate lyase inhibitor design, substitution of a functional group at position C3 in 5-hydroxyindole-type alkaloids by hydrophilic group increases inhibitory activity)
Names used: isocitrate lyase

Li, J.; Li, N.; Zhu, D.; Wan, L.; He, Y.; Yang, C. Isocitrate lyase from Mycobacterium tuberculosis promotes survival of Mycobacterium smegmatis within macrophage by suppressing cell apoptosis (2008), Chin. Med. J., 121, 1114-1119.
Organisms: Mycobacterium tuberculosis, Mycobacterium tuberculosis H37Rv, Mycolicibacterium smegmatis, Mycolicibacterium smegmatis 1-2c
Protein: H37Rv [Mycobacterium tuberculosis, Mycobacterium tuberculosis H37Rv]; 1-2c [Mycolicibacterium smegmatis, Mycolicibacterium smegmatis 1-2c]
Cloning: from genomic DNA into pQE30 for sequencing and subcloning into Escherichia coli-Mycobacterium shuttle plasmid pUV15(10) for expression as single protein of GFP fusion in Mycobacterium smegmatis also after infection of and phagocytosis by mouse macrophage cell line RAW264.7 [Mycobacterium tuberculosis]; from genomic DNA into pQE30 for sequencing and subcloning into Escherichia coli-Mycobacterium shuttle plasmid pUV15(10) for expression in Mycobacterium smegmatis also after infection of and phagocytosis by mouse macrophage cell line RAW264.7, amplified sequence carried non-sense mutation at position 681 (C to G) [Mycolicibacterium smegmatis]
Application: medicine (overexpression of ICL from Mycobacterium smegmatis (MS-ICL) in Mycobacterium smegmatis (MS) does not suppress apoptosis induced in mouse macrophages upon infection by these recombinant bacteria (rMS-pMS-icl) compared to infection by control MS or MS overexpressing ICL from Mycobacterium tuberculosis) [Mycolicibacterium smegmatis]; medicine (overexpression of ICL from Mycobacterium tuberculosis (MTB-ICL) in Mycobacterium smegmatis (MS) suppresses apoptosis induced in mouse macrophages upon infection by these recombinant bacteria (rMS-pMTB-icl) compared to infection by control MS) [Mycobacterium tuberculosis]
Names used: ICL [Mycolicibacterium smegmatis, Mycobacterium tuberculosis]; isocitrate lyase [Mycolicibacterium smegmatis, Mycobacterium tuberculosis]

Sanchez, N.S.; Arreguin, R.; Calahorra, M.; Pena, A. Effects of salts on aerobic metabolism of Debaryomyces hansenii (2008), FEMS Yeast Res., 8, 1303-1312.
Organisms: Debaryomyces hansenii, Debaryomyces hansenii Y7426
Protein: Y7426 [Debaryomyces hansenii, Debaryomyces hansenii Y7426]
Substrates and products: isocitrate -> succinate + glyoxylate (pH 7.3, cell-free extracts, in presence of MgCl2 and 2,4-dinitrophenylhydrazine; product: analysis based on absorbance at 450 nm) [Debaryomyces hansenii, Debaryomyces hansenii Y7426]
Specific activity: 0.0029 µmol/min/mg (in cell-free extracts after cell growth in YPD medium) [Debaryomyces hansenii]; 0.0048 µmol/min/mg (in cell-free extracts after cell growth in YPD medium containing 1 M NaCl) [Debaryomyces hansenii]; 0.005 µmol/min/mg (in cell-free extracts after cell growth in YPD medium containing 1 M KCl) [Debaryomyces hansenii]
Application: molecular biology (cell growth in presence of high salt concentrations (1 M NaCl or KCl) leads to increase in enzyme activity consisting with higher levels of succinate and decreased levels of isocitrate) [Debaryomyces hansenii]
Names used: citrate lyase [Debaryomyces hansenii]; ICL [Debaryomyces hansenii]

Thirach, S.; Cooper, C.R.; Vanittanakom, N. Molecular analysis of the Penicillium marneffei glyceraldehyde-3-phosphate dehydrogenase-encoding gene (gpdA) and differential expression of gpdA and the isocitrate lyase-encoding gene (acuD) upon internalization by murine macrophages (2008), J. Med. Microbiol., 57, 1322-1328.
Organisms: Talaromyces marneffei, Talaromyces marneffei CBS 119456
Protein: CBS 119456 [Talaromyces marneffei, Talaromyces marneffei CBS 119456]
Source tissue: conidium (higher expression levels than in mycelium and yeast, increased expression level two hours after macrophage internalization (coordinated with downregulation of gene encoding glyceraldehyde-3-phosphate dehydrogenase), Northern blot) [Talaromyces marneffei]; mycelium (lower expression levels than in conidium and yeast, Northern blot) [Talaromyces marneffei]; yeast form (higher expression levels than in mycelium and lower expression than in conidium, Northern blot) [Talaromyces marneffei]
Application: medicine (cytoplasm of macrophages possibly glucose-deficient, thus internalized Penicillium marneffei depends on glyoxylate pathway) [Talaromyces marneffei]
Names used: acuD [Talaromyces marneffei]; acuD (citrate lyase encoding gene) [Talaromyces marneffei]; citrate lyase [Talaromyces marneffei]

Song, J.; Jeong, W.; Wang, N.; Lee, H.; Sim, C.J.; Oh, K.; Shin, J. Scalarane Sesterterpenes from the Sponge Smenospongia sp (2008), J. Nat. Prod., 71, 1866-1871.
Organisms: Candida albicans
Inhibitors (-): (1S,4bS,10aR,12aS)-10a-[(acetyloxy)methyl]-1-formyl-4b,7,7,12a-tetramethyl-1,4,4a,4b,5,6,6a,7,8,9,10,10a,10b,11,12,12a-hexadecahydrochrysene-2-carboxylic acid (scarlarane sesterterpene, isolated from Smenospongia sp.); (4S,5bR,11aS,13aS,13bR)-4-hydroxy-5b,8,8,11a,13a-pentamethyl-1,4,5,5a,5b,6,7,7a,8,9,10,11,11a,11b,12,13,13a,13b-octadecahydrochryseno[1,2-c]furan-1-yl acetate (scarlarane sesterterpene, isolated from Smenospongia sp.); (4S,5bS,11aR,13aS,13bR)-11a-formyl-4-hydroxy-5b,8,8,13a-tetramethyl-1,4,5,5a,5b,6,7,7a,8,9,10,11,11a,11b,12,13,13a,13b-octadecahydrochryseno[1,2-c]furan-1-yl acetate (scarlarane sesterterpene, isolated from Smenospongia sp.); (4S,5bS,11aR,13aS,13bR)-11a-[(acetyloxy)methyl]-5b,8,8,13a-tetramethyl-1,4,5,5a,5b,6,7,7a,8,9,10,11,11a,11b,12,13,13a,13b-octadecahydrochryseno[1,2-c]furan-1,4-diyl diacetate (scarlarane sesterterpene, isolated from Smenospongia sp.); (5bS,11aR,13aS,13bR)-11a-(hydroxymethyl)-5b,8,8,13a-tetramethyl-3-oxo-1,3,5,5a,5b,6,7,7a,8,9,10,11,11a,11b,12,13,13a,13b-octadecahydrochryseno[1,2-c]furan-1-yl acetate (scarlarane sesterterpene, isolated from Smenospongia sp.); (5E)-5-[(2R,6E,10E)-13-furan-3-yl-2,6,10-trimethyltrideca-6,10-dien-1-ylidene]-4-hydroxy-3-methylfuran-2(5H)-one (linear furanosesterterpene, isolated from Smenospongia sp.); (5Z)-5-[(2R,5Z,9Z)-13-furan-3-yl-2,6,10-trimethyltrideca-5,9-dien-1-ylidene]-4-hydroxy-3-methylfuran-2(5H)-one (linear furanosesterterpene, isolated from Smenospongia sp.); 12-deacetoxy-23-acetoxy-19-O-acetylscalarin (cytotoxic, isolated from Smenospongia sp.); 12-deacetoxy-23-acetoxyscalarin (cytotoxic, isolated from Smenospongia sp.); 12-deacetoxy-23-hydroxyheteronemin (cytotoxic, isolated from Smenospongia sp.); 3-nitropropionate; 4-hydroxy-9-deoxoidiadione (cytotoxic, linear furanosesterterpene, isolated from Smenospongia sp.); methyl (1R,4bS,10aR,12aS)-10a-[(acetyloxy)methyl]-1-formyl-4b,7,7,12a-tetramethyl-1,4,4a,4b,5,6,6a,7,8,9,10,10a,10b,11,12,12a-hexadecahydrochrysene-2-carboxylate (scarlarane sesterterpene, isolated from Smenospongia sp.); methyl (1S,4bS,10aR,12aS)-10a-[(acetyloxy)methyl]-1-formyl-4b,7,7,12a-tetramethyl-1,4,4a,4b,5,6,6a,7,8,9,10,10a,10b,11,12,12a-hexadecahydrochrysene-2-carboxylate (scarlarane sesterterpene, isolated from Smenospongia sp.); [(5bS,11aR,13aS)-5b,8,8,13a-tetramethyl-5,5a,5b,6,7,7a,8,9,10,11,11b,12,13,13a-tetradecahydrochryseno[1,2-c]furan-11a(4H)-yl]methanol (scarlarane sesterterpene, isolated from Smenospongia sp.); [(5bS,11aR,13aS)-5b,8,8,13a-tetramethyl-5,5a,5b,6,7,7a,8,9,10,11,11b,12,13,13a-tetradecahydrochryseno[1,2-c]furan-11a(4H)-yl]methyl acetate (scarlarane sesterterpene, isolated from Smenospongia sp.); [(5bS,11aR,13aS,13bR)-1-methoxy-5b,8,8,13a-tetramethyl-1,5,5a,5b,6,7,7a,8,9,10,11,11b,12,13,13a,13b-hexadecahydrochryseno[1,2-c]furan-11a(3H)-yl]methanol (scarlarane sesterterpene, isolated from Smenospongia sp.)
IC50: for 3-nitropropionate (0.006 mg/ml); for (5E)-5-[(2R,6E,10E)-13-furan-3-yl-2,6,10-trimethyltrideca-6,10-dien-1-ylidene]-4-hydroxy-3-methylfuran-2(5H)-one (0.027 mg/ml); for (5Z)-5-[(2R,5Z,9Z)-13-furan-3-yl-2,6,10-trimethyltrideca-5,9-dien-1-ylidene]-4-hydroxy-3-methylfuran-2(5H)-one (0.0312 mg/ml); for [(5bS,11aR,13aS,13bR)-1-methoxy-5b,8,8,13a-tetramethyl-1,5,5a,5b,6,7,7a,8,9,10,11,11b,12,13,13a,13b-hexadecahydrochryseno[1,2-c]furan-11a(3H)-yl]methanol (0.042 mg/ml); for [(5bS,11aR,13aS)-5b,8,8,13a-tetramethyl-5,5a,5b,6,7,7a,8,9,10,11,11b,12,13,13a-tetradecahydrochryseno[1,2-c]furan-11a(4H)-yl]methanol (0.0457 mg/ml); for methyl (1R,4bS,10aR,12aS)-10a-[(acetyloxy)methyl]-1-formyl-4b,7,7,12a-tetramethyl-1,4,4a,4b,5,6,6a,7,8,9,10,10a,10b,11,12,12a-hexadecahydrochrysene-2-carboxylate (0.055 mg/ml); for 12-deacetoxy-23-acetoxyscalarin (0.0672 mg/ml); for (4S,5bR,11aS,13aS,13bR)-4-hydroxy-5b,8,8,11a,13a-pentamethyl-1,4,5,5a,5b,6,7,7a,8,9,10,11,11a,11b,12,13,13a,13b-octadecahydrochryseno[1,2-c]furan-1-yl acetate (> 0.1 mg/ml); for (4S,5bS,11aR,13aS,13bR)-11a-formyl-4-hydroxy-5b,8,8,13a-tetramethyl-1,4,5,5a,5b,6,7,7a,8,9,10,11,11a,11b,12,13,13a,13b-octadecahydrochryseno[1,2-c]furan-1-yl acetate (> 0.1 mg/ml); for (4S,5bS,11aR,13aS,13bR)-11a-[(acetyloxy)methyl]-5b,8,8,13a-tetramethyl-1,4,5,5a,5b,6,7,7a,8,9,10,11,11a,11b,12,13,13a,13b-octadecahydrochryseno[1,2-c]furan-1,4-diyl diacetate (> 0.1 mg/ml); for (5bS,11aR,13aS,13bR)-11a-(hydroxymethyl)-5b,8,8,13a-tetramethyl-3-oxo-1,3,5,5a,5b,6,7,7a,8,9,10,11,11a,11b,12,13,13a,13b-octadecahydrochryseno[1,2-c]furan-1-yl acetate (> 0.1 mg/ml); for 12-deacetoxy-23-acetoxy-19-O-acetylscalarin (> 0.1 mg/ml); for 12-deacetoxy-23-hydroxyheteronemin (> 0.1 mg/ml); for methyl (1S,4bS,10aR,12aS)-10a-[(acetyloxy)methyl]-1-formyl-4b,7,7,12a-tetramethyl-1,4,4a,4b,5,6,6a,7,8,9,10,10a,10b,11,12,12a-hexadecahydrochrysene-2-carboxylate (> 0.1 mg/ml); for [(5bS,11aR,13aS)-5b,8,8,13a-tetramethyl-5,5a,5b,6,7,7a,8,9,10,11,11b,12,13,13a-tetradecahydrochryseno[1,2-c]furan-11a(4H)-yl]methyl acetate (> 0.1 mg/ml); for 4-hydroxy-9-deoxoidiadione (> 0.1 mg/ml)
Names used: citrate lyase

Singh, R.; Lemire, J.; Mailloux, R.J.; Appanna, V.D. A novel strategy involved anti-oxidative defense: the conversion of NADH into NADPH by a metabolic network (2008), PLoS ONE, 3, e2682.
Organisms: Pseudomonas fluorescens
Substrates and products: isocitrate -> glyoxylate + succinate (blue-native SDS-PAGE; product: coupling glyoxylate formation to lactate dehydrogenase type II activity (10 U) in presence of NAD+)
Localisation: membrane (membrane fraction (3 h, 180000xg) of cell-free extract, increased expression level upon oxidative stress induced by 8 h treatment with 100 microM menadione)
Application: molecular biology (glyoxylate shunt crucial for NADH/NADPH conversion cycle)
Names used: ICL; isocitrate lyase

Kumar, R.; Bhakuni, V. Mycobacterium tuberculosis isocitrate lyase (MtbIcl): role of divalent cations in modulation of functional and structural properties (2008), Proteins, 72, 892-900.
Organisms: Mycobacterium tuberculosis
Natural substrates and products: (1S,2S)-1-hydroxypropane-1,2,3-tricarboxylate <=> succinate + glyoxylate (reversible aldol cleavage; product: glyoxylate shunt)
Substrates and products: isocitrate <=> succinate + glyoxylate (30°C, pH 7.5, HEPES containing phenylhydrazine HCl; product: absorbance of glyoxylate phenylhydrazone at 334 nm)
Metals and ions: Cd2+ (5 mM, 90% inhibition of Mg2+-activated enzyme, interaction with catalytic domain induces partial unfolding (revealed by thermal denaturation, far-UV circular dichroism, fluorescence spectra, and glutaraldehyde crosslinking)); Mg2+ (5 mM, essential for catalytic activity, 100% activity, binds and stabilizes non-catalytic alpha/beta barrel core without structural alterations (revealed by thermal, urea and GdnHCL denaturation and far-UV CD)); Mn2+ (5 mM, 45% activity, binds and stabilizes non-catalytic alpha/beta barrel core without structural alterations (revealed by thermal, urea and GdnHCL denaturation and far-UV CD)); Zn2+ (5 mM, 90% inhibition of Mg2+-activated enzyme, interaction with catalytic domain induces partial unfolding (revealed by thermal denaturation, far-UV circular dichroism, ANS fluorescence spectra, and glutaraldehyde crosslinking))
Inhibitors (-): CdCl2; ZnCl2
IC50: 0.6 mM for CdCl2; 0.8 mM for ZnCl2
Subunits: tetramer (4 * 48000, gel filtration)
Molecular weight: 48000 Da (single peak in ESI-MS); 200000 Da (gel filtration)
Thermal stability: 50 °C (5 mM ZnCl2, sigmoidal thermal denaturation curve, loss of 35% of helicity); 51 °C (native enzyme, apparent melting temperature (Tm), far-UV CD (222 nm), major part of enzyme resistant to thermal unfolding despite almost complete loss of activity above 50°C, catalytic domain unfolded); 55 °C (2.5 mM MgCl2, first Tm of biphasic thermal denaturation curve (far-UV CD (222 nm)), loss of secondary structure similar to native enzyme, catalytic domain unfolded); 56 °C (1 mM MgCl2, first Tm of biphasic thermal denaturation curve (far-UV CD (222 nm)), loss of secondary structure similar to native enzyme, catalytic domain unfolded); 66 °C (2.5 mM MgCl2, second Tm of biphasic thermal denaturation curve (far-UV CD (222 nm)), almost complete loss of secondary structure, noncatalytic alpha/beta barrel unfolded); 90 °C (1 mM MgCl2, second Tm of biphasic thermal denaturation curve (far-UV CD (222 nm)), almost complete loss of secondary structure, noncatalytic alpha/beta barrel unfolded)
Cloning: from genomic DNA from strain H37Rv in pET21d for inducible expression in Escherichia coli C41
Purification: recombinant protein from cell lysate by Ni-NTA metal-affinity chromatography (elution: 400 mM imidazole) and gel filtration on Superdex 200HR 10/300 column
Names used: isocitrate lyase; MtbIcl

Eprintsev, A.T.; Maslova, E.V.; Fedorin, D.N.; Popov, V.N. Physicochemical and kinetic characteristics of isoforms of isocitrate lyase from corn (2009), Biochemistry (Moscow), 74, 528-532.
Organisms: Zea mays
Substrates and products: isocitrate -> succinate + glyoxylate (ICL1, ICL2 and ICL)
Metals and ions: Mg2+ (ICL1, dependent on); Mn2+ (ICL2 and ICL, dependent on)
KM: 0.056 mM for isocitrate (ICL1); 0.083 mM for isocitrate (ICL2); 0.1 mM for isocitrate (ICL)
Specific activity: 0.04 µmol/min/mg (homogenate); 4.4 µmol/min/mg (ICL2, 1003fold purified); 4.9 µmol/min/mg (ICL1, 123fold purified)
Function: metabolism (participation of isoforms in metabolic regulation of the glyoxylate cycle, organic acid metabolism during photorespiration in leaves and acidosis in corn seeds)
Expression: Ca2+, K+, and Na+ have little effect on the regulation of activity of ICL isoforms
Source tissue: leaf (ICL); scutellum (ICL1 and and ICL2)
Subunits: tetramer (gel filtration, ICL1, ICL2 and ICL)
Molecular weight: 164000 Da (gel filtration, ICL1); 207000 Da (gel filtration, ICL2); 208000 Da (gel filtration, ICL)
pH optimum: 6 (ICL2); 7.5 (ICL1)
Purification: to homogeneity, purification of ICL1 is 123fold with a yield of 5.7%, purification degree and yield of ICL2 are 110 and 5.7%, respectively
Names used: ICL; isocitrate lyase

van Schaik, E.J.; Tom, M.; Woods, D.E. Burkholderia pseudomallei isocitrate lyase is a persistence factor in pulmonary melioidosis: implications for the development of isocitrate lyase inhibitors as novel antimicrobials (2009), Infect. Immun., 77, 4275-4283.
Organisms: Burkholderia pseudomallei
Protein: strains 1026b and DD503
Substrates and products: isocitrate -> succinate + glyoxylate
Activators (+): acetate (activity of the ICL promoter is significantly upregulated during growth on acetate)
Inhibitors (-): Itaconic acid (potent competitive inhibitor of ICL, 1 mg/ml reduces the activity to 42% of the uninhibited control. Inhibition of ICL enzymatic activity during chronic infection of rats forces the infection into an acute phase)
Function: malfunction (inhibiting the activity of this enzyme during experimental chronic lung infection of rats forces the infection into an acute state, which can then be treated with antibiotics. If antibiotics are not provided in combination with isocitrate lyase inhibitors, the resulting infection overwhelms the host, resulting in death. ICL mutant is hypervirulent, it does not establish a chronic infection but establishes an acute infection. ICL mutants are significantly more cytotoxic than other strains. Complementation of the mutant strain restores the wild-type phenotype); physiological function (isocitrate lyase is a persistence factor. ICL is not required for survival within unactivated murine macrophage cells)
Cloning: pGSV3-lux ICL mutant
Application: drug development (isocitrate lyase inhibitors can be developed for chronic infections but only for use in combination with effective antibiotics)
Names used: ICL; isocitrate lyase

Bedhomme, M.; Zaffagnini, M.; Marchand, C.H.; Gao, X.H.; Moslonka-Lefebvre, M.; Michelet, L.; Decottignies, P.; Lemaire, S.D. Regulation by glutathionylation of isocitrate lyase from Chlamydomonas reinhardtii (2009), J. Biol. Chem., 284, 36282-36291.
Organisms: Chlamydomonas reinhardtii
Substrates and products: isocitrate -> succinate + glyoxylate
Activators (+): glutaredoxin 1 (reactivation of GSSG-treated ICL in the presence of glutaredoxin 1 within 20 min); no reactivation of GSSG-treated ICL in the presence of thioredoxin 1
Inhibitors (-): GSSG (ICL can be inactivated by glutathionylation and reactivated by glutaredoxin after reduced dithiothreitol treatment, whereas thioredoxin does not appear to regulate ICL activity); H2O2 (incubation with 0.1 mM H2O2 and 0.5mM GSH for 30 min results in a decrease of protein activity comparable with that obtained in the presence of GSSG. The addition of reduced dithiothreitol provides full reactivation of enzyme activity. Exposure to 1 mM H2O2 for 30 min results in an almost complete inactivation of the enzyme, whereas in the presence of a 10fold lower concentration of H2O2 (0.1 mM), ICL retains 20% of total activity after 30 min of incubation. GSH, reacting with sulfenic acid, can protect the protein from H2O2-mediated irreversible inactivation by glutathionylation)
Specific activity: 9.5 µmol/min/mg (purified ICL)
Variants: C165S (behaves as the wild-type); C165S/C247S (is inactivated by 5 mM GSSG and reactivated by treatment with either 20 mM reduced dithiothreitol or reduced glutaredoxin 1 as the wild-type protein. Complete shift in molecular mass corresponding to one glutathione adduct after 5 h of incubation, but prolonged incubation does not induce any additional glutathionylation); C165S/C247S/C301S (is inactivated by 5 mM GSSG and reactivated by treatment with either 20 mM reduced dithiothreitol or reduced glutaredoxin 1 as the wild-type protein. Complete shift in molecular mass corresponding to one glutathione adduct after 5 h of incubation, but prolonged incubation does not induce any additional glutathionylation); C178S (is totally inactive); C247S (behaves as the wild-type. Complete shift in molecular mass corresponding to one glutathione adduct after 5 h of incubation, but prolonged incubation does not induce any additional glutathionylation); C301S (behaves as the wild-type)
Molecular weight: 46830 Da (mutant C247S mass spectrometry); 46860 Da (mutant C178S mass spectrometry); 46870 Da (mutant C178S mass spectrometry, after 1 h of GSSG-treated ICL); 46870 Da (wild-type, mass spectrometry); 46890 Da (mutant C178S mass spectrometry, after 24 h of GSSG-treated ICL); 46890 Da (mutant C178S mass spectrometry, after 5 h of GSSG-treated ICL); 47120 Da (mutant C247S mass spectrometry, after 1 h of GSSG-treated ICL); 47140 Da (mutant C247S mass spectrometry, after 24 h of GSSG-treated ICL); 47160 Da (mutant C247S mass spectrometry, after 5 h of GSSG-treated ICL); 47170 Da (wild-type, mass spectrometry, after 1 h of GSSG-treated ICL); 47190 Da (wild-type, mass spectrometry, after 5 h of GSSG-treated ICL); 47510 Da (wild-type, mass spectrometry, after 24 h of GSSG-treated ICL)
Storage: -20°C
Cloning: wild-type and mutants cloned by the pET-3c-HIS/Escherichia coli BL21 expression system
Purification: to homogeneity, by Ni2+ affinity chromatography
Names used: ICL; isocitrate lyase